Pathway: L-threonine biosynthesis
Organism: Acidiphilium cryptum (strain JF-5)

Class: Amino-acid biosynthesis

Sub-pathway: L-threonine from L-aspartate
Step 4 of 5: Homoserine kinase, gene thrB (Acry_1652), UniProt A5FZ25, EC 2.7.1.39
  L-homoserine + ATP = O-phospho-L-homoserine + ADP + H(+) [RHEA:13985]
  Evidence for the pathway: by sequence model
